Organism: Arabidopsis thaliana

Components:
PP2A4 (Serine/threonine-protein phosphatase PP2A-4 catalytic subunit, UniProt P48578)
PP2A1 (Serine/threonine-protein phosphatase PP2A-1 catalytic subunit, UniProt Q07099)
B'ZETA (Serine/threonine protein phosphatase 2A 59 kDa regulatory subunit B' zeta isoform, UniProt Q9LVE2)

EC: 3.1.3.16
Rhea reactions: RHEA:47004, RHEA:20629
Evidence: biological system reconstruction evidence based on inference from background scientific knowledge used in manual assertion (ECO:0005547)
References: PMID 25085430

Complex: PP2A1-PP2A4-B'ZETA phosphatase complex
Complex Portal accession: CPX-26789
Also called: PP2A negative innate immunity regulatory complex

Serine/threonine-protein phosphatase 2A (PP2A) complex. Negatively modulates pattern-triggered immunity (PTI) by controlling the phosphorylation status of the leucine-rich repeat receptor-like kinase (LRR-RLK) co-receptor BAK1 (Q94F62), thereby inhibiting premature activation of surface-localized pattern-recognition receptor (PRR) complexes. PP2A forms a constitutive holoenzyme complex with BAK1 and maintains low basal BAK1 kinase activity in the absence of an elicitor; loss of PP2A function elevates steady-state BAK1 phosphorylation and primes enhanced immune responses. Upon ligand perception by PRRs such as FLS2 or EFR (CPX-26777 and CPX-26778, respectively), PP2A remains associated with BAK1 but its activity is attenuated, allowing increased BAK1 kinase activity and full immune receptor activation. PP2A also contributes to broader negative regulatory networks in immunity, including control of defense-associated kinase activities and modulation of downstream signalling outputs.

Properties: Typical of PP2A holoenzymes, the complex is a heterotrimer composed of an PP2A1 scaffold subunit, which assembles and stabilizes the complex; a PP2A4 catalytic subunit, which provides the phosphatase activity; and a B′ZETA regulatory subunit, which confers substrate specificity and directs the holoenzyme to its target proteins.

Gene Ontology: protein phosphatase type 2A complex (GO:0000159); negative regulation of innate immune response (GO:0045824); protein serine/threonine phosphatase activity (GO:0004722)